alpha-cembratriene-ol (cpd35055) in ModelSEED biochemistry

formula C20H34O, charge 0, mass 290.488; SMILES C/C1=C\CC[C@](C)(O)/C=C/[C@H](C(C)C)CC/C(C)=C/CC1; InChIKey YAPXSYXFLHDPCK-ZNHPEVNCSA-N

MetaCyc CPD-18854

Formed in:
- H2O + Geranylgeranyl diphosphate => PPi + alpha-cembratriene-ol (rxn57111)
Consumed in:
- O2 + H+ + NADH-P-OR-NOP + alpha-cembratriene-ol <=> H2O + 2,7,11-Cembratrien-4,6-diol + NAD-P-OR-NOP (rxn59910)